# two-component system, OmpR family, response regulator ChvI
KEGG ortholog K14981
Symbol: chvI

## Pathways
  Two-component system (map02020)

## Functional classification
  KEGG Orthology (KO) > Brite Hierarchies > Protein families: signaling and cellular processes > Two-component system
  Two-component system > OmpR family > ChvG-ChvI (acidity sensing)

## Cross-references
  COG: COG0745
  GO: 0000156

## References
  Belanger L et al. Null mutations in Sinorhizobium meliloti exoS and chvI demonstrate the importance of this two-component regulatory system for symbiosis. Mol Microbiol 74:1223-37 (2009) doi:10.1111/j.1365-2958.2009.06931.x
  Yuan ZC et al. Transcriptome profiling and functional analysis of Agrobacterium tumefaciens reveals a general conserved response to acidic conditions (pH 5.5) and a complex acid-mediated signaling involved in Agrobacterium-plant interactions. J Bacteriol 190:494-507 (2008) doi:10.1128/JB.01387-07
  Li L et al. A global pH sensor: Agrobacterium sensor protein ChvG regulates acid-inducible genes on its two chromosomes and Ti plasmid. Proc Natl Acad Sci U S A 99:12369-74 (2002) doi:10.1073/pnas.192439499
